One subsystem of Human-GEM, a genome-scale metabolic model of Homo sapiens: 125 reactions and 146 genes.

1. deoxyuridine triphosphatase (dUDP), EC 3.6.1.23
   dUDP + H2O -> dUMP + H+ + Pi  (cytosol)
   Genes: DUT

2. ATP:dUMP phosphotransferase, EC 2.7.4.9
   ADP + dUDP <-> ATP + dUMP  (cytosol)

3. ATP diphosphohydrolase (diphosphate-forming), EC 3.6.1.9
   ATP + H2O -> AMP + H+ + PPi  (mitochondria)

4. ADP phosphohydrolase, EC 3.6.1.5
   ADP + H2O -> AMP + H+ + Pi  (extracellular)
   Genes: ENTPD1 or ENTPD3 or ENTPD8
   Evidence: PMID 11278936

5. ATP:CMP phosphotransferase, EC 2.7.4.14
   ADP + CDP <-> ATP + CMP  (mitochondria)
   Genes: CMPK2
   Evidence: PMID 10462544, 11912132, 132087, 7581800, 8867780

6. ATP:thymidine 5'-phosphotransferase, EC 2.7.1.21
   ATP + thymidine -> ADP + dTMP + H+  (cytosol)
   Genes: TK1
   Evidence: PMID 1063125, 14519855, 3457791

7. UTP phosphohydrolase, EC 3.6.1.39, 3.6.1.5
   H2O + UTP -> H+ + Pi + UDP  (extracellular)
   Genes: ENTPD1 or ENTPD3 or ENTPD8
   Evidence: PMID 15652174, 16752921, 17095758

8. ATP:adenosine 5'-phosphotransferase, EC 2.7.1.20
   adenosine + ATP -> ADP + AMP + H+  (mitochondria)
   Genes: ADK or DCK

9. GTP phosphohydrolase, EC 3.6.5.1, 3.6.5.2, 3.6.5.3, 3.6.5.4, 3.6.5.5, 3.6.5.6
   GTP + H2O -> GDP + H+ + Pi  (extracellular)
   Genes: ENTPD2 or DNM2 or DNM1L or DNM1 or ENTPD1 or EFL1 or EEF1A1 or GFM2 or EEF2 or ENTPD3 or GFM1 or CANT1 or ENTPD5 or ENTPD8 or ENTPD4 or ENTPD6 or DNM3
   Evidence: PMID 15652174, 16752921, 17095758

10. ATP:cytidine 5'-phosphotransferase, EC 2.7.1.48
   ATP + cytidine -> ADP + CMP + H+  (cytosol)
   Genes: UCK1 or UCK2 or UCKL1
   Evidence: PMID 132087, 64250

11. ATP:sulfate adenylyltransferase, EC 2.7.7.4
   ATP + H+ + sulfate -> adenylyl sulfate + PPi  (cytosol)
   Genes: PAPSS1 or PAPSS2
   Evidence: PMID 10679223

12. ATP:adenylylsulfate 3'-phosphotransferase, EC 2.7.1.25
   adenylyl sulfate + ATP -> ADP + H+ + PAPS  (cytosol)
   Genes: PAPSS1 or PAPSS2
   Evidence: PMID 10679223, 11931637

13. IDP phosphohydrolase, EC 3.6.1.5, 3.6.1.6
   H2O + IDP -> H+ + IMP + Pi  (extracellular)
   Genes: ENTPD2 or ENTPD1 or ENTPD3 or CANT1 or ENTPD5 or ENTPD8 or ENTPD4 or ENTPD6
   Evidence: PMID 15652174, 16752921, 17095758

14. 5,6-dihydrouracil:NAD+ oxidoreductase, EC 1.3.1.1
   5,6-Dihydrouracil + NAD+ <-> H+ + NADH + uracil  (cytosol)
   Evidence: PMID 1260500

15. deoxyuridine:orthophosphate 2-deoxy-D-ribosyltransferase, EC 2.4.2.3
   2-deoxy-D-ribose-1-phosphate + uracil <-> deoxyuridine + Pi  (cytosol)
   Genes: UPP2 or UPP1
   Evidence: PMID 14038100, 14156740, 6198074, 7838140

16. ATP:deoxyuridine 5'-phosphotransferase, EC 2.7.1.21
   ATP + deoxyuridine -> ADP + dUMP + H+  (cytosol)
   Genes: TK1
   Evidence: PMID 1063125, 16630572, 3457791

17. ATP:thymidine 5'-phosphotransferase, EC 2.7.1.21
   ATP + thymidine -> ADP + dTMP + H+  (mitochondria)
   Genes: TK2
   Evidence: PMID 1063125, 14519855, 3457791

18. dCDP nucleotidohydrolase, EC 3.6.1.12
   dCDP + H2O -> dCMP + H+ + Pi  (cytosol)
   Genes: DCTPP1
   Evidence: PMID 6121703

19. dCMP aminohydrolase, EC 3.5.4.12
   dCMP + H2O -> dUMP + NH3  (cytosol)
   Genes: DCTD
   Evidence: PMID 8448179

20. UMP/CMP kinase (dCDP), EC 2.7.4.14
   dCDP + dGDP <-> dCMP + dGTP  (cytosol)

21. cytidine/uridine monophosphate kinase (dCDP to dCMP and dCTP), EC 2.7.4.14
   2 dCDP <-> dCMP + dCTP  (cytosol)
   Genes: CMPK1

22. cytidine/uridine monophosphate kinase (dADP to dATP, dCDP to dCMP), EC 2.7.4.14
   dADP + dCDP <-> dATP + dCMP  (cytosol)
   Genes: CMPK1

23. adenylate kinase (dADP), EC 2.7.4.3
   2 dADP <-> dAMP + dATP  (cytosol)
   Genes: AK5

24. cytidine/uridine monophosphate kinase (dADP to dATP, UDP to UMP), EC 2.7.4.14
   dADP + UDP <-> dATP + UMP  (cytosol)
   Genes: CMPK1

25. cytidine/uridine monophosphate kinase (dADP to dATP, CDP to CMP), EC 2.7.4.14
   CDP + dADP <-> CMP + dATP  (cytosol)
   Genes: CMPK1

26. cytidine/uridine monophosphate kinase (CDP to CTP, UDP to UMP), EC 2.7.4.14
   CDP + UDP <-> CTP + UMP  (cytosol)
   Genes: CMPK1

27. cytidine/uridine monophosphate kinase (CDP to CTP, dCDP to dCMP), EC 2.7.4.14
   CDP + dCDP <-> CTP + dCMP  (cytosol)
   Genes: CMPK1

28. cytidine/uridine monophosphate kinase (CDP), EC 2.7.4.14
   2 CDP <-> CMP + CTP  (cytosol)
   Genes: CMPK1

29. cytidine/uridine monophosphate kinase (dCDP to dCMP, UDP to UTP), EC 2.7.4.14
   dCDP + UDP <-> dCMP + UTP  (cytosol)
   Genes: CMPK1

30. adenylate kinase (dCDP), EC 2.7.4.3
   dCDP + GDP <-> dCMP + GTP  (cytosol)
   Genes: AK5

31. cytidine/uridine monophosphate kinase (UDP), EC 2.7.4.14
   2 UDP <-> UMP + UTP  (cytosol)
   Genes: CMPK1

32. cytidine/uridine monophosphate kinase (GDP), EC 2.7.4.14
   GDP + UDP <-> GTP + UMP  (cytosol)
   Genes: CMPK1

33. cytidine/uridine monophosphate kinase (dCDP to dCTP, UDP to UMP), EC 2.7.4.14
   dCDP + UDP <-> dCTP + UMP  (cytosol)
   Genes: CMPK1

34. cytidine/uridine monophosphate kinase (CDP to CMP, dCDP to dCTP), EC 2.7.4.14
   CDP + dCDP <-> CMP + dCTP  (cytosol)
   Genes: CMPK1

35. cytidine/uridine monophosphate kinase (dGDP to dGTP, UDP to UMP), EC 2.7.4.14
   dGDP + UDP <-> dGTP + UMP  (cytosol)
   Genes: CMPK1

36. cytidine/uridine monophosphate kinase (CDP to CMP, dGDP to dGTP), EC 2.7.4.14
   CDP + dGDP <-> CMP + dGTP  (cytosol)
   Genes: CMPK1

37. cytidine/uridine monophosphate kinase (CDP to CMP, UDP to UTP), EC 2.7.4.14
   CDP + UDP <-> CMP + UTP  (cytosol)
   Genes: CMPK1

38. ATP:deoxyguanosine 5'-phosphotransferase, EC 2.7.1.113
   ATP + deoxyguanosine -> ADP + dGMP + H+  (mitochondria)
   Genes: DGUOK
   Evidence: PMID 15748706

39. dADP to dATP conversion
   dADP + dGDP <-> dATP + dGMP  (mitochondria)

40. ATP:deoxyadenosine 5'-phosphotransferase, EC 2.7.1.76
   ATP + deoxyadenosine -> ADP + dAMP + H+  (cytosol)
   Evidence: PMID 11812127, 202960

41. 10-formyltetrahydrofolate:5'-phosphoribosylglycinamide formyltransferase, EC 2.1.2.2
   10-formyl-THF + GAR -> H+ + N-formyl-GAR + THF  (cytosol)
   Genes: GART
   Evidence: PMID 11381136, 4084560, 9265631

42. Guanosine aminohydrolase, EC 3.5.4.15
   guanosine + H2O -> NH3 + xanthosine  (cytosol)
   Evidence: PMID 10348987, 14725335

43. polyribonucleotide nucleotidyltransferase (RNA), EC 2.7.7.8
   Pi + RNA -> 0.18 ADP + 0.3 CDP + 0.34 GDP + 0.18 UDP  (cytosol)
   Genes: (POLR3G or POLR3GL) and (PAPOLA or PAPOLG or TENT2 or PAPOLB) and (TUT7 or TUT4 or TUT1) and POLR2J and POLR3B and POLR2B and POLR3E and POLR1H and POLR1A and POLR2E and POLRMT and POLR2F and POLR3H and POLR2C and POLR2I and MTPAP and POLR1B and POLR3F and POLR1E and POLR2D and POLR2K and POLR3A and POLR3K and POLR2H and POLR2G and POLR3D and POLR1C and POLR2L and POLR2A and POLR3C and POLR1D

44. cytidine/uridine monophosphate kinase (CDP to CMP, GDP to GTP), EC 2.7.4.14
   CDP + GDP <-> CMP + GTP  (cytosol)
   Genes: CMPK1

45. ATP:CMP phosphotransferase, EC 2.7.4.14, 2.7.4.25
   ADP + CDP <-> ATP + CMP  (cytosol)
   Genes: CMPK1
   Evidence: PMID 10462544, 11912132, 132087, 7581800, 8867780

46. exodeoxyribonuclease III (RNA), EC 3.1.11.2
   H2O + RNA -> 0.18 AMP + 0.3 CMP + 0.34 GMP + H+ + 0.18 UMP  (cytosol)
   Genes: (RAD1 and RAD9A) or TREX2 or TREX1

47. adenosine 5'-monophosphate phosphohydrolase, EC 3.1.3.5
   AMP + H2O -> adenosine + Pi  (lysosome)
   Genes: NT5C2 or NT5C1A or NT5E or NT5C3B or NT5C1B

48. uridine 5'-monophosphate phosphohydrolase, EC 3.1.3.5
   H2O + UMP -> Pi + uridine  (lysosome)
   Genes: NT5C2 or NT5C1A or NT5C3A or NT5E or NT5C3B or NT5C1B or NT5M

49. cytidine-5'-monophosphate phosphohydrolase, EC 3.1.3.5
   CMP + H2O -> cytidine + Pi  (lysosome)
   Genes: NT5C2 or NT5C1A or NT5C3A or NT5E or NT5C3B or NT5C1B

50. thymidylate 5'-phosphohydrolase, EC 3.1.3.-
   dTMP + H2O -> Pi + thymidine  (lysosome)
   Genes: NT5C1A or NT5C or NT5E or NT5C1B or NT5M

51. guanosine 5'-monophosphate phosphohydrolase, EC 3.1.3.5
   GMP + H2O -> guanosine + Pi  (lysosome)
   Genes: NT5C2 or NT5C1A or NT5C3A or NT5C or NT5E or NT5C3B or NT5C1B

52. adenylate kinase (ADP), EC 2.7.4.3
   ADP + GDP <-> AMP + GTP  (cytosol)
   Genes: AK5

53. adenylate kinase (ADP), EC 2.7.4.10
   ADP + GDP <-> AMP + GTP  (mitochondria)
   Genes: AK3

54. cytidine/uridine monophosphate kinase (UDP), EC 2.7.4.14
   2 UDP <-> UMP + UTP  (nucleus)
   Genes: CMPK1

55. cytidine/uridine monophosphate kinase (CDP to CTP, UDP to UMP), EC 2.7.4.14
   CDP + UDP <-> CTP + UMP  (nucleus)
   Genes: CMPK1

56. nucleoside-triphosphate:RNA nucleotidyltransferase (DNA-directed), EC 2.7.7.6, 2.7.7.19, 2.7.7.52
   0.18 ATP + 0.3 CTP + 0.34 GTP + 0.18 UTP -> PPi + RNA  (nucleus)
   Genes: (POLR3G or POLR3GL) and (PAPOLA or PAPOLG or TENT2 or PAPOLB) and (TUT7 or TUT4 or TUT1) and POLR2J and POLR3B and POLR2B and POLR3E and POLR1H and POLR1A and POLR2E and POLRMT and POLR2F and POLR3H and POLR2C and POLR2I and MTPAP and POLR1B and POLR3F and POLR1E and POLR2D and POLR2K and POLR3A and POLR3K and POLR2H and POLR2G and POLR3D and POLR1C and POLR2L and POLR2A and POLR3C and POLR1D

57. ATP:CDP phosphotransferase, EC 2.7.4.6
   ADP + CTP <-> ATP + CDP  (nucleus)
   Genes: NME1 or NME2

58. cytidine/uridine monophosphate kinase (CDP to CMP, dGDP to dGTP), EC 2.7.4.14
   CDP + dGDP <-> CMP + dGTP  (nucleus)
   Genes: CMPK1

59. Deoxynucleoside triphosphate:DNA deoxynucleotidyltransferase, EC 2.7.7.7
   0.3 dATP + 0.2 dCTP + 0.2 dGTP + 0.3 dTTP -> DNA + PPi  (nucleus)
   Genes: (POLE4 and POLE3) or (POLD1 and POLD3 and POLD2 and POLD4) or (POLA2 and POLA1) or REV3L or POLQ or POLB or POLI or RFC5 or TENT4A or POLK or POLM or POLN or POLG or POLL or POLH or POLG2

60. exodeoxyribonuclease III (DNA), EC 3.1.11.2
   DNA + H2O -> 0.3 dAMP + 0.2 dCMP + 0.2 dGMP + 0.3 dTMP + H+  (nucleus)
   Genes: (RAD1 and RAD9A) or TREX2 or TREX1

61. cytidine/uridine monophosphate kinase (dCDP to dCMP, dGDP to dGTP), EC 2.7.4.14
   dCDP + dGDP <-> dCMP + dGTP  (nucleus)
   Genes: CMPK1

62. cytidine/uridine monophosphate kinase (dCDP to dCMP and dCTP), EC 2.7.4.14
   2 dCDP <-> dCMP + dCTP  (nucleus)
   Genes: CMPK1

63. cytidine/uridine monophosphate kinase (dADP to dATP, dCDP to dCMP), EC 2.7.4.14
   dADP + dCDP <-> dATP + dCMP  (nucleus)
   Genes: CMPK1

64. cytidine/uridine monophosphate kinase (dADP to dATP, UDP to UMP), EC 2.7.4.14
   dADP + UDP <-> dATP + UMP  (nucleus)
   Genes: CMPK1

65. ATP:dADP phosphotransferase, EC 2.7.4.6
   ADP + dATP <-> ATP + dADP  (nucleus)
   Genes: NME1 or NME2

66. cytidine/uridine monophosphate kinase (dADP to dATP, CDP to CMP), EC 2.7.4.14
   CDP + dADP <-> CMP + dATP  (nucleus)
   Genes: CMPK1

67. cytidine/uridine monophosphate kinase (GDP), EC 2.7.4.14
   GDP + UDP <-> GTP + UMP  (nucleus)
   Genes: CMPK1

68. cytidine/uridine monophosphate kinase (dCDP to dCTP, UDP to UMP), EC 2.7.4.14
   dCDP + UDP <-> dCTP + UMP  (nucleus)
   Genes: CMPK1

69. ATP:dCDP phosphotransferase, EC 2.7.4.6
   ADP + dCTP <-> ATP + dCDP  (nucleus)
   Genes: NME1 or NME2

70. cytidine/uridine monophosphate kinase (dCDP to dCMP, UDP to UTP), EC 2.7.4.14
   dCDP + UDP <-> dCMP + UTP  (nucleus)
   Genes: CMPK1

71. ATP:dCMP phosphotransferase, EC 2.7.4.14
   ADP + dCDP <-> ATP + dCMP  (nucleus)
   Genes: CMPK1

72. cytidine/uridine monophosphate kinase (CDP to CTP, dCDP to dCMP), EC 2.7.4.14
   CDP + dCDP <-> CTP + dCMP  (nucleus)
   Genes: CMPK1

73. cytidine/uridine monophosphate kinase (CDP), EC 2.7.4.14
   2 CDP <-> CMP + CTP  (nucleus)
   Genes: CMPK1

74. cytidine/uridine monophosphate kinase (dCDP to dCMP, GDP to GTP), EC 2.7.4.14
   dCDP + GDP <-> dCMP + GTP  (nucleus)
   Genes: CMPK1

75. ATP:deoxycitidine 5'-phosphotransferase, EC 2.7.1.74
   ADP + dCMP + H+ <-> ATP + deoxycytidine  (nucleus)
   Genes: DCK

76. deoxycytidine kinase (dCMP), EC 2.7.1.74
   dCMP + H+ + UDP <-> deoxycytidine + UTP  (nucleus)
   Genes: DCK

77. deoxycytidine aminohydrolase, EC 3.5.4.5
   deoxycytidine + H2O -> deoxyuridine + NH3  (nucleus)
   Genes: AICDA

78. ATP:UDP phosphotransferase, EC 2.7.4.6
   ADP + UTP <-> ATP + UDP  (nucleus)
   Genes: NME1 or NME2

79. cytidine/uridine monophosphate kinase (CDP to CMP, UDP to UTP), EC 2.7.4.14
   CDP + UDP <-> CMP + UTP  (nucleus)
   Genes: CMPK1

80. cytidine/uridine monophosphate kinase (CDP to CMP, dCDP to dCTP), EC 2.7.4.14
   CDP + dCDP <-> CMP + dCTP  (nucleus)
   Genes: CMPK1

81. cytidine/uridine monophosphate kinase (dGDP to dGTP, UDP to UMP), EC 2.7.4.14
   dGDP + UDP <-> dGTP + UMP  (nucleus)
   Genes: CMPK1

82. ATP:dGDP phosphotransferase, EC 2.7.4.6
   ADP + dGTP <-> ATP + dGDP  (nucleus)
   Genes: NME1 or NME2

83. ATP:UMP phosphotransferase, EC 2.7.4.14
   ADP + UDP <-> ATP + UMP  (nucleus)
   Genes: CMPK1

84. ATP:CMP phosphotransferase, EC 2.7.4.14
   ADP + CDP <-> ATP + CMP  (nucleus)
   Genes: CMPK1

85. cytidine/uridine monophosphate kinase (CDP to CMP, GDP to GTP), EC 2.7.4.14
   CDP + GDP <-> CMP + GTP  (nucleus)
   Genes: CMPK1

86. ATP:UMP phosphotransferase, EC 2.7.4.14
   ADP + UDP <-> ATP + UMP  (mitochondria)
   Genes: CMPK2

87. uridine 5'-monophosphate phosphohydrolase, EC 3.1.3.5
   H2O + UMP -> Pi + uridine  (mitochondria)
   Genes: NT5C2 or NT5C1A or NT5C3A or NT5C or NT5E or NT5C3B or NT5C1B or NT5M

88. ATP:dIDP phosphotransferase, EC 2.7.4.6
   ADP + dITP <-> ATP + dIDP  (cytosol)
   Genes: NME3 or NME4 or NME7 or NME6 or NME1 or NME2

89. inosine triphosphatase (dITP), EC 3.6.1.9
   dITP + H2O -> dIMP + H+ + PPi  (cytosol)
   Genes: ITPA

90. 5', 3'-nucleotidase (dIMP), EC 3.1.3.-
   dIMP + H2O -> deoxyinosine + Pi  (cytosol)
   Genes: NT5C

91. ATP:dIDP phosphotransferase, EC 2.7.4.6
   ADP + dITP <-> ATP + dIDP  (nucleus)
   Genes: NME1 or NME2

92. ATP:GDP phosphotransferase, EC 2.7.4.6
   ADP + GTP <-> ATP + GDP  (nucleus)
   Genes: NME1 or NME2

93. ATP:UDP phosphotransferase, EC 2.7.4.6
   ADP + UTP <-> ATP + UDP  (mitochondria)
   Genes: NME3 or NME4 or AK9 or NME6 or NME1 or NME2

94. ATP:dTDP phosphotransferase, EC 2.7.4.6
   ADP + dTTP <-> ATP + dTDP  (mitochondria)
   Genes: NME3 or NME4 or NME7 or AK9 or NME6 or NME1 or NME2

95. ATP:dTDP phosphotransferase, EC 2.7.4.6
   ADP + dTTP <-> ATP + dTDP  (nucleus)
   Genes: NME1 or NME2

96. ATP:dUDP phosphotransferase, EC 2.7.4.6
   ADP + dUTP <-> ATP + dUDP  (nucleus)
   Genes: NME1 or NME2

97. ATP:dCDP phosphotransferase, EC 2.7.4.6
   ADP + dCTP <-> ATP + dCDP  (mitochondria)
   Genes: NME3 or NME4 or AK9 or NME6 or NME1 or NME2

98. ATP:IDP phosphotransferase, EC 2.7.4.6
   ADP + ITP <-> ATP + IDP  (nucleus)
   Genes: NME1 or NME2

99. ATP:dIDP phosphotransferase, EC 2.7.4.6
   ADP + dITP <-> ATP + dIDP  (mitochondria)
   Genes: NME3 or NME4 or NME7 or AK9 or NME6 or NME1 or NME2

100. ATP:IDP phosphotransferase, EC 2.7.4.6
   ADP + ITP <-> ATP + IDP  (mitochondria)
   Genes: NME3 or NME4 or AK9 or NME6 or NME1 or NME2

101. Guanosine 3',5'-cyclic phosphate 5'-nucleotidohydrolase, EC 3.1.4.35
   cGMP + H2O -> GMP + H+  (nucleus)
   Genes: PDE6C or PDE4C or PDE10A or PDE4D or PDE1A or PDE1B or PDE11A or PDE6A or PDE6B or PDE5A or PDE6H or PDE3B or PDE1C or PDE9A or PDE7B or PDE3A or PDE4B or PDE6G or PDE2A

102. Guanosine 3',5'-cyclic phosphate 5'-nucleotidohydrolase, EC 3.1.4.17
   cGMP + H2O -> GMP + H+  (Golgi apparatus)
   Genes: PDE8A or PDE6C or PDE4C or PDE10A or PDE4D or PDE1A or PDE1B or PDE11A or PDE6A or PDE6B or PDE5A or PDE6H or PDE3B or PDE1C or PDE9A or PDE3A or PDE6G or PDE2A

103. adenosine 3',5'-phosphate 5'-nucleotidohydrolase, EC 3.1.4.17
   cAMP + H2O -> AMP + H+  (Golgi apparatus)
   Genes: PDE4A or PDE8A or PDE4C or PDE10A or PDE8B or PDE4D or PDE1A or PDE1B or PDE11A or PDE6H or PDE3B or PDE1C or PDE7B or PDE3A or PDE4B or PDE6G or PDE2A or PDE7A

104. ADP-glucose glucose-1-phosphohydrolase, EC 3.6.1.13
   ADP-glucose + H2O -> AMP + glucose-1-phosphate + 2 H+  (cytosol)
   Genes: NUDT5 or ADPRM

105. ADPmannose sugarphosphohydrolase, EC 3.6.1.13
   ADP-mannose + H2O -> AMP + 2 H+ + mannose-1-phosphate  (cytosol)
   Genes: NUDT5 or ADPRM

106. ATP:cytidine 5'-phosphotransferase, EC 2.7.1.48
   ATP + cytidine -> ADP + CMP + H+  (mitochondria)
   Genes: UCK1 or UCK2 or UCKL1

107. Cytidine aminohydrolase, EC 3.5.4.5
   cytidine + H2O -> NH3 + uridine  (nucleus)
   Genes: AICDA

108. deoxyadenosine aminohydrolase, EC 3.5.4.4
   deoxyadenosine + H2O -> deoxyinosine + NH3  (extracellular)
   Genes: ADA

109. ATP diphosphohydrolase (phosphate-forming), EC 3.6.1.5, 3.6.1.6, 3.6.1.42
   ATP + 2 H2O -> AMP + 2 H+ + 2 Pi  (extracellular)
   Genes: ENTPD2 or ENTPD1 or ENTPD3 or ENTPD5 or ENTPD8 or ENTPD4 or ENTPD6

110. ATP:deoxycitidine 5'-phosphotransferase, EC 2.7.1.74
   ADP + dCMP + H+ <-> ATP + deoxycytidine  (mitochondria)
   Genes: DCK

111. NADPH:oxidized-thioredoxin oxidoreductase, EC 1.8.1.9
   H+ + NADPH + oxidized thioredoxin -> NADP+ + thioredoxin  (mitochondria)
   Genes: TXNRD2
   Evidence: PMID 5553404, 5671058

112. dUTP nucleotidohydrolase, EC 3.6.1.23
   dUTP + H2O -> dUMP + H+ + PPi  (nucleus)
   Genes: DUT

113. ATP:inosine 5'-phosphotransferase
   ATP + inosine -> ADP + H+ + IMP  (mitochondria)

114. UDP phosphohydrolase, EC 3.6.1.6
   H2O + UDP -> H+ + Pi + UMP  (Golgi apparatus)
   Genes: CANT1 or ENTPD4 or ENTPD6

115. adenosine:phosphate alpha-D-ribosyltransferase, EC 2.4.2.1
   adenosine + Pi <-> adenine + ribose-1-phosphate  (cytosol)
   Genes: PNP

116. uridine 5'-monophosphate phosphohydrolase, EC 3.1.3.5
   H2O + UMP -> Pi + uridine  (extracellular)
   Genes: NT5C3A or NT5E

117. XTP pyrophosphohydrolase, EC 3.6.1.9
   H2O + XTP -> H+ + PPi + xanthosine-5-phosphate  (cytosol)
   Genes: ITPA

118. Inosine 5'-triphosphate pyrophosphohydrolase, EC 3.6.1.9
   H2O + ITP -> H+ + IMP + PPi  (cytosol)
   Genes: ITPA

119. 2'-deoxycytidine 5'-monophosphate phosphohydrolase, EC 3.1.3.2
   dCMP + H2O -> deoxycytidine + Pi  (lysosome)
   Genes: ACP2

120. 2'-deoxyadenosine 5'-monophosphate phosphohydrolase, EC 3.1.3.2
   dAMP + H2O -> deoxyadenosine + Pi  (lysosome)
   Genes: ACP2

121. 2'-deoxyguanosine 5'-monophosphate phosphohydrolase, EC 3.1.3.2
   dGMP + H2O -> deoxyguanosine + Pi  (lysosome)
   Genes: ACP2

122. ADPribose Diphosphatase, Mitochondrial, EC 3.6.1.13
   ADP-ribose + H2O -> AMP + 2 H+ + ribose-5-phosphate  (mitochondria)
   Genes: NUDT9
   Evidence: PMID 12427752, 12948489, 15347676

123. ATP:dUMP phosphotransferase, EC 2.7.4.4, 2.7.4.9
   ATP + dUMP -> ADP + dUDP  (mitochondria)
   Evidence: PMID 13363863

124. ATP:deoxyuridine 5'-phosphotransferase, EC 2.7.1.21
   ATP + deoxyuridine -> ADP + dUMP + H+  (mitochondria)
   Genes: TK2

125. 2'-deoxyuridine 5'-monophosphate phosphohydrolase, EC 3.1.3.-
   dUMP + H2O -> deoxyuridine + Pi  (mitochondria)
   Genes: NT5C or NT5M

Genes: DUT, CMPK1, ENTPD1, ENTPD3, ENTPD8, CMPK2, TK1, ADK, DCK, ENTPD2, DNM2, DNM1L, DNM1, EFL1, EEF1A1, GFM2, EEF2, GFM1, CANT1, ENTPD5, ENTPD4, ENTPD6, DNM3, UCK1, UCK2, UCKL1, PAPSS1, PAPSS2, TK2, DCTD, DCTPP1, DGUOK, UPP2, UPP1, GART, NT5C, NT5M, POLE4, POLE3, POLD1, POLD3, POLD2, POLD4, POLA2, POLA1, REV3L, POLQ, POLB, POLI, RFC5, TENT4A, POLK, POLM, POLN, POLG, POLL, POLH, POLG2, POLR3G, POLR3GL, PAPOLA, PAPOLG, TENT2, PAPOLB, TUT7, TUT4, TUT1, POLR2J, POLR3B, POLR2B, POLR3E, POLR1H, POLR1A, POLR2E, POLRMT, POLR2F, POLR3H, POLR2C, POLR2I, MTPAP, POLR1B, POLR3F, POLR1E, POLR2D, POLR2K, POLR3A, POLR3K, POLR2H, POLR2G, POLR3D, POLR1C, POLR2L, POLR2A, POLR3C, POLR1D, RAD1, RAD9A, TREX2, TREX1, NT5C2, NT5C1A, NT5E, NT5C3B, NT5C1B, NT5C3A, AK5, AK3, NME3, NME4, NME7, NME6, NME1, NME2, ITPA, AK9, PDE6C, PDE4C, PDE10A, PDE4D, PDE1A, PDE1B, PDE11A, PDE6A, PDE6B, PDE5A, PDE6H, PDE3B, PDE1C, PDE9A, PDE7B, PDE3A, PDE4B, PDE6G, PDE2A, PDE8A, PDE4A, PDE8B, PDE7A, NUDT5, ADPRM, AICDA, ADA, TXNRD2, PNP, ACP2, NUDT9

Subsystem: Nucleotide metabolism